Organism: Homo sapiens
Source: DisGeNet, disease

Members (9):
1. ABCB1, ATP13A2, CNR2, GDNF, NOS2, PON1, RGS2, SHH, TFAM

Category: Secondary Parkinson Disease